# References for The Carbon Film Solid-State NanoPore (SS-NP) Family (TC 1.D.165)

Li, H., D. Fu, and X.M. Zhang. (2018). A novel adenine-based metal organic framework derived nitrogen-doped nanoporous carbon for flexible solid-state supercapacitor. R Soc Open Sci 5: 171028.
Song, L., X. Li, and B.D. Vogt. (2008). Additive route to lithographically defined nanoporous silica, polymer, and carbon films. Langmuir 24: 1648-1653.
Takai, N., K. Shoji, T. Maki, and R. Kawano. (2021). Simple Fabrication of Solid-State Nanopores on a Carbon Film. Micromachines (Basel) 12:.
Yoon, Y.H., Y. Ren, A. Sarswat, S. Kim, and R.P. Lively. (2023). Structure-Transport Relationships of Water-Organic Solvent Co-transport in Carbon Molecular Sieve (CMS) Membranes. Ind Eng Chem Res 62: 18647-18661.
Zhang, X., Y. Dai, J. Sun, J. Shen, M. Lin, and F. Xia. (2024). Solid-State Nanopore/Nanochannel Sensors with Enhanced Selectivity through Pore-in Modification. Anal Chem 96: 2277-2285.
Zhang, Z.Y., Y.S. Deng, H.B. Tian, H. Yan, H.L. Cui, and D.Q. Wang. (2018). Noise Analysis of Monolayer Graphene Nanopores. Int J Mol Sci 19:.